Organism: Bacillus subtilis subsp. subtilis str. 168
Source: RegPrecise 3
Regulator type: Transcription factor
Regulation mode: repressor
Size: 2 genes in 1 operons
Method: comparative genomics reconstruction; positions are relative to the first gene's start codon

Regulated operons:
Operon gbsA-gbsB
  Site: ATTAAATTTTTATTTAAC at -46 (score 6.2)
  gbsA (BSU31060): Betaine aldehyde dehydrogenase (EC 1.2.1.8)
  gbsB (BSU31050): Choline dehydrogenase

Regulon: GbsR (YuaC) regulon
Biological process: Glycine betaine synthesis
Effector: Choline
Regulator family: MarR
Regulator locus tag: BSU31070
Regulog: GbsR (YuaC) - Bacillales
